MNXR198749: reaction in the MetaNetX namespace

Reaction: FMNH2 + ethylenediaminetriacetate + O2 = FMN + ethylenediaminediacetate + H(+) + glyoxylate + H2O
Mass and charge balanced.
Compounds:
- FMNH2 (MNXM1107623; chebi:57618), C17H21N4O9P, charge -2, SMILES CC1=C(C)C=C2C(=C1)NC1=C(NC(=O)NC1=O)N2C[C@H](O)[C@H](O)[C@H](O)COP(=O)([O-])[O-]
- ethylenediaminetriacetate (MNXM162472; chebi:131921), C8H12N2O6, charge -2, SMILES O=C([O-])CNCC[NH+](CC(=O)[O-])CC(=O)[O-]
- O2 (MNXM735438; chebi:15379), O2, charge 0, SMILES O=O
- FMN (MNXM1364148; chebi:58210), C17H18N4O9P, charge -3, SMILES CC1=C(C)C=C2C(=C1)N=C1C(=O)[N-]C(=O)N=C1N2C[C@H](O)[C@H](O)[C@H](O)COP(=O)([O-])[O-]
- ethylenediaminediacetate (MNXM162471; chebi:131922), C6H11N2O4, charge -1, SMILES O=C([O-])CNCC[NH2+]CC(=O)[O-]
- H(+) (MNXM1; mnx:PROTON), H, charge 1, SMILES [H+]
- glyoxylate (MNXM69; chebi:36655), C2HO3, charge -1, SMILES O=CC(=O)[O-]
- H2O (WATER; mnx:WATER), H2O, charge 0, SMILES [H]O[H]

The same reaction in each source database:
- MetaCyc RXN-17508: ethylenediaminetriacetate + FMNH2 + dioxygen => ethylenediamine-N,N'-diacetate + glyoxylate + FMN + H2O + H+
- Rhea 49764: ethylenediaminetriacetate + FMNH2 + O2 = ethylenediaminediacetate + FMN + glyoxylate + H2O + H(+)
